Relations of Homo sapiens SNORA20 in Comparative Toxicogenomics Database, through Pathway Commons

SNORA20 is affected by Resveratrol [PMID 26667767]; aflatoxin B1 [PMID 27153756]; alpha phellandrene [PMID 25075043]; bisphenol A [PMID 30903817, 31601247]; butanal [PMID 26079696]; doxorubicin [PMID 29803840]; lipopolysaccharide [PMID 26667767]; versicolorin A [PMID 32106047].